Candidate Homo sapiens genes, from OCR of the figure and alias matching: ATF6, FAS, ICAM1

Caption: The signaling pathways involved in the protection of H2S against PH. H2S ameliorated PH by decreasing endogenous production of NO and the expression of NOS and elevating the HO-1/CO pathway in pulmonary arteries. H2S may inhibit hypoxia-induced proliferation of pulmonary VSMCs and mitigate PH by upregulating the COX-2/PGI2 signaling pathway. H2S was reported to inhibit ATF6 and mitigate the hypoxia-induced decline in mitochondrial calcium levels. H2S effectively inhibits hypoxia-induced proliferation, migration, oxidative stress, and ER stress of pulmonary VSMCs. H2S reduced pulmonary artery pressure, reversed pulmonary vascular structural remolding by suppressing phosphorylation of NF-κB p65 and IκBα, thus downregulating the levels of downstream inflammatory factors, including ICAM-1, TNF-α, and IL-6 in pulmonary endothelial cells. H2S induced the apoptosis of pulmonary VSMCs by activating the Fas/caspase3 pathway and inhibiting the Bcl-2 pathway, thereby ameliorating high pulmonary blood flow-induced PH
Paper: Hydrogen sulfide as a new therapeutic target of pulmonary hypertension: an overview with update on immunomodulation. Xue-Xue Zhu, et al. Front Pharmacol. 2025;16(NA). PMC12104183, F4
Pathway figure: Signaling pathways involved in the protection of H2S against PH
